# ubiad1, UbiA prenyltransferase domain containing 1 (Danio rerio)

Lipid-related gene in the LIPID MAPS Proteome Database (LMP012040). Gene ID 558410. UniProt E7FB98.

Synonyms: wu:fc30e12
Alternate names: ubiA prenyltransferase domain-containing protein 1; bar; barolo; unm t31131; unm_t31131; protein barolo; protein reddish
EC Number: 2.5.1.-
Disruption Phenotype: Cranial vascular hemorrhages and pericardial edema, leading to complete cardiac and vascular organ failure by 72 hpf. Defects are due to increased oxidative stress. {ECO:0000269 PubMed:23374346, ECO:0000269 PubMed:23533172}.
Function: Prenyltransferase that mediates the formation of menaquinone-4 (MK-4) and coenzyme Q10. MK-4 is a vitamin K2 isoform required for endothelial cell development. Mediates the conversion of phylloquinone (PK) into MK-4, probably by cleaving the side chain of phylloquinone (PK) to release 2-methyl-1,4- naphthoquinone (menadione; K3) and then prenylating it with geranylgeranyl pyrophosphate (GGPP) to form MK-4. Also plays a role in cardiovascular development independently of MK-4 biosynthesis, by acting as a coenzyme Q10 biosyntetic enzyme: coenzyme Q10, also named ubiquinone, plays a important antioxidant role in the cardiovascular system. Mediates biosynthesis of coenzyme Q10 in the Golgi membrane, leading to protect cardiovascular tissues from nos3/eNOS-dependent oxidative stress. {ECO:0000269 PubMed:23374346, ECO:0000269 PubMed:23533172}.
Pathway: Cofactor biosynthesis; ubiquinone biosynthesis.
Pathway: Quinol/quinone metabolism; menaquinone biosynthesis.
Similarity: Belongs to the UbiA prenyltransferase family. {ECO:0000305}.
Subcellular Location: Endoplasmic reticulum membrane {ECO:0000250}; Multi-pass membrane protein {ECO:0000250}. Golgi apparatus membrane {ECO:0000269 PubMed:23374346}; Multi-pass membrane protein {ECO:0000269 PubMed:23374346}. Mitochondrion {ECO:0000250}.
GO function: antioxidant activity (IMP); nitric-oxide synthase activity (IGI); prenyltransferase activity (IDA)
GO process: cardiovascular system development (IMP); cellular response to fluid shear stress (IGI); endothelial cell development (IMP); menaquinone biosynthetic process (IMP); oxidation-reduction process (IGI); ubiquinone biosynthetic process (IMP); vitamin K biosynthetic process (IMP)
GO component: endoplasmic reticulum (IEA); Golgi apparatus (IDA); integral component of Golgi membrane (IDA); mitochondrion (IEA)
Domains: UbiA prenyltransferase domain containing protein 1; UbiA prenyltransferase family